Diisoheptadecanoylphosphatidylglycerophosphate (cpd15716) in ModelSEED biochemistry

formula C40H78O13P2, charge -2, mass 828.0

Formed in:
- Glycerol-3-phosphate + CDP-1,2-diisoheptadecanoylglycerol <=> CMP + Diisoheptadecanoylphosphatidylglycerophosphate (rxn10259, EC 2.7.8.5)
Consumed in:
- H2O + Diisoheptadecanoylphosphatidylglycerophosphate <=> Phosphate + H+ + Diisoheptadecanoylphosphatidylglycerol (rxn10265, EC 3.1.3.27)